griseusin A, griseusin B biosynthetic gene cluster from Streptomyces griseus (MIBiG BGC0000231)

Organism: Streptomyces griseus (NCBI taxon 1911)
Biosynthetic class: PKS
Locus: X77865.1
Annotation: completeness unknown, quality questionable.

Compounds
- griseusin A: C22H20O10, 444.1056 Da; SMILES C[C@@H]1C[C@H]([C@H]([C@@]2(O1)C3=C([C@@H]4[C@H](O2)CC(=O)O4)C(=O)C5=C(C3=O)C(=CC=C5)O)O)OC(=O)C; bioactivity: antibacterial, cytotoxic; database ids pubchem:16102131
- griseusin B: C22H22O10, 446.1213 Da; SMILES C[C@@H]1C[C@H]([C@@H]([C@@]2(O1)C3=C(C[C@H](O2)CC(=O)O)C(=O)C4=C(C3=O)C(=CC=C4)O)O)OC(=O)C; bioactivity: antibacterial, cytotoxic; database ids pubchem:10321333

Genes, in cluster order
- CAA54858.1 (422 aa, + strand): ketosynthase. predicted role: biosynthetic; domain order PKS_KS(Iterative-KS)
- CAA54859.1 (412 aa, + strand): putative chain length determination factor. predicted role: biosynthetic; domain order PKS_KS(Iterative-KS)
- CAA54860.1 (89 aa, + strand): acyl carrier protein. predicted role: biosynthetic, additional; domain order ACP
- CAA54861.1 (261 aa, + strand): ketoreductase. predicted role: biosynthetic, additional; domain order PKS_KR
- CAA54862.1 (319 aa, + strand): putative cyclase/dehydrase. predicted role: biosynthetic, additional; domain order Polyketide_cyc2 - Polyketide_cyc2

References: PMID 8169211